Automatic matches of the figure's words to Homo sapiens gene names (unchecked): PDSS1, PDSS2, COQ3, COQ2, COQ7, COQ6, COQ9, COQ8A, COQ5, COQ8B

Caption: Schematic overview of the CoQ10 biosynthesis pathway. At least 15 genes are involved in the CoQ10 biosynthesis pathway; however, the biochemical pathway is not yet completely understood. The function of COQ genes shown in italics (COQ8A/ADCK3, COQ8B/ADCK4, and COQ9) has not been fully elucidated. COQ8A/ADCK3 and COQ8B/ADCK4 have a regulatory role, COQ9 is a lipid-binding protein interacting with COQ7. The question mark indicates that the enzyme involved in the reaction has not been identified. CoA, coenzyme A; COQ, coenzyme Q gene; PDSS, prenyldiphosphate synthase subunit; PP, pyrophosphate; 4HB, 4-hydroxybenzoate
Paper: Mitochondrial Disease and the Kidney With a Special Focus on CoQ10 Deficiency. Anne M. Schijvens, et al. Kidney Int Rep. 2020 Dec;5(12):2146-2159. PMC7710892, F3
Pathway figure: The CoQ10 biosynthesis pathway
